Target: PSPH
Organism: Homo sapiens
Identifier: P78330
Protein name: Phosphoserine phosphatase

Regulation collected from pathway and interaction resources:
MYC (Myc proto-oncogene protein) activates PSPH [SPIKE; PMID 17093053]
Binding partners, no direction known: CIRBP [HINT, SPIKE; PMID 17353931, 17145710]; PSPH [BioGRID, HINT, HPRD, IntAct; PMID 12213811, 12777757, 25502805, 31205021, 25416956, 31515488]

Intercellular roles and location: intracellular